Pathway figure: Changes in major metabolic pathways in Boju plants after 9 days of Indole-3-Acetic Acid (IAA) treatment
Paper: Integrated physiological, transcriptomic, and metabolomic analyses of Chrysanthemum ‘Boju’ under excessive indole-3-acetic acid stress. Yuqing Wang, et al. Front Plant Sci. 2025;16(NA). PMC12061948, F7

Caption: Changes in major metabolic pathways in Boju plants after 9 days of Indole-3-Acetic Acid (IAA) treatment. Differentially expressed genes and metabolites involved under IAA treatment in (a) amino acid biosynthesis and metabolism, (b) phenylpropanoid biosynthesis, and (c) pyruvate metabolism. Pink ovals represent differentially expressed metabolites (DEMs) with altered content, while white ovals represent DEMS with unchanged content. Blue boxes indicate enzymes encoded by differentially expressed genes (DEGs). The color of the rectangles indicates the changes in the expression levels of these DEGs or DEMS under IAA treatment, as shown in the scale bar
